Relations of Homo sapiens PLOD1 in Comparative Toxicogenomics Database, through Pathway Commons

PLOD1 is affected by 17beta-estradiol [PMID 16474171]; 2,2',4,4'-Tetrabromodiphenyl ether [PMID 31675489]; 4,4'-sulfonyldiphenol [PMID 34186270]; Arsenic [PMID 25304211]; acrolein [PMID 32845096]; aflatoxin B1 [PMID 30157460]; benzo[a]pyrene [PMID 27901495]; benzo[e]pyrene [PMID 30157460]; bis(2-ethylhexyl) phthalate [PMID 31163220]; bisphenol A [PMID 16474171, 25181051, 30903817, 34186270, 37567409]; bisphenol F [PMID 34186270]; butan-1-ol [PMID 29432896]; butanal [PMID 26079696]; cisplatin [PMID 27594783]; copper(II) sulfate [PMID 19549813]; coumarin [PMID 35688186]; cyclophosphamide [PMID 16322899]; cyclosporin A [PMID 25562108]; cytarabine [PMID 21198554]; doxorubicin [PMID 16322899, 29803840]; genistein [PMID 16474171]; ivermectin [PMID 32959892]; methapyrilene [PMID 30157460]; ozone [PMID 32845096]; paracetamol [PMID 22230336, 33387578].
PLOD1 is affected by perfluorooctanoic acid [PMID 26879310]; polychlorobiphenyl [PMID 16474171]; silicon dioxide [PMID 34973136]; sodium dichromate [PMID 17685462]; temozolomide [PMID 31758290]; thimerosal [PMID 27188386]; valproic acid [PMID 29154799]; vorinostat [PMID 27188386].